EC 2.1.1.194: 23S rRNA (adenine2503-C2,C8)-dimethyltransferase (BRENDA)
Class: Transferases > Transferring one-carbon groups > Methyltransferases
deleted, a mixture of EC 2.1.1.192 (23S rRNA (adenine2503-C2)-methyltransferase) and EC 2.1.1.224 (23S rRNA (adenine2503-C8)-methyltransferase)